NHEJ secondary complex
Signalling relations curated in SPIKE. Organism: Homo sapiens.

- Complex with members: NHEJ1, LIG4, XRCC4
- Upstream: DNA-PK activates (+) NHEJ secondary complex by phosphorylation, acting on XRCC4 [Lees-Miller 2003, PMID 14726021]
- Upstream: DCLRE1C activates (+) NHEJ secondary complex by phosphorylation, acting on XRCC4 [Drouet 2006, PMID 16857680]
- Upstream: Ku heterodimer (Ku-70-ku-80) activates (+) NHEJ secondary complex by transcription regulation, acting on NHEJ1 [Mari 2006, PMID 17124166]